Category: Generics
Organism: Homo sapiens
Source: Wang, function

Members (98):
- ACTN1, ACTR2, ACTR3, ALDOA, ARHGDIB, ASAH1, BIRC5, BRCA2, CBL, CCNA2, CCNB1, CCND1, CCND2, CCND3, CCNE1, CCT4, CDC34, CDH1, CFL2, CRK, CSF1, CTNNB1, CTSD, CUL1, CYCS, DBT, DNAJB1, ECSIT, EDN1, EZR, FBXW7, FLT3, GAPDH, GCHFR, GNAT1, GNB2, GNGT2, GPX1, GREB1, GSN, GSR, GSS, HMGB1, HMGB2, HMGN1, HSP90AA1, HSPB1, HUS1, ITGA1, ITGB1
- ITGB3, KIF17, KPNA2, MARCKS, NCOA2, NCOA3, NOTCH1, NPPA, NSMAF, PDGFB, PDZK1, PER1, PFN1, PLG, PMP2, POLR1B, PPP1R1B, PSMB6, PXN, RAD1, RAD17, RAD9A, RAPGEF1, RASD1, RBX1, SAG, SERPINC1, SERPINE1, SIN3A, SKP1, SMPD1, SMPD2, SOD1, SPRY1, THBS1, TIRAP, TLN1, TOLLIP, TOP2A, TPPP, TRAF6, TREX1, UBE2M, VEGFA, VIP, VPS4B, XDH, XIAP